MNXR150270: reaction in the MetaNetX namespace

Reaction: 4'-O-methylnorbelladine + [Reduced NADPH---hemoprotein reductase] + O2 = [Oxidized NADPH---hemoprotein reductase] + N-Demethylnarwedine + 2 H2O
Not balanced or not checked.
Compounds:
- 4'-O-methylnorbelladine (MNXM4996; chebi:133993), C16H20NO3, charge 1, SMILES COC1=C(O)C=C(C[NH2+]CCC2=CC=C(O)C=C2)C=C1
- [Reduced NADPH---hemoprotein reductase] (MNXM728239; keggC:C03024)
- O2 (MNXM735438; chebi:15379), O2, charge 0, SMILES O=O
- [Oxidized NADPH---hemoprotein reductase] (MNXM729103; keggC:C03161)
- N-Demethylnarwedine (MNXM7569; chebi:80668), C16H17NO3, charge 0, SMILES COC1=C2O[C@H]3CC(=O)C=C[C@]34CCNCC(=C24)C=C1
- H2O (WATER; mnx:WATER), H2O, charge 0, SMILES [H]O[H]
EC numbers: 1.14.19.-

The same reaction in each source database:
- KEGG R08440: 4'-O-Methylnorbelladine + [Reduced NADPH---hemoprotein reductase] + Oxygen <=> N-Demethylnarwedine + [Oxidized NADPH---hemoprotein reductase] + 2 H2O
